Curated chemical-gene interactions, Comparative Toxicogenomics Database
Organism: Danio rerio

The compound affects the expression of mRNA:
- aacs, abca1a, abcb5, abcb6a, abcb9, abcc12, abcc2, abcc4, abhd4, acacb, acbd3, acbd7, acp6, acsf3, acsl1b, acsl6, acss2, adck2, adck5, adgrd2, adipor2, adpgk, adrb2b, afmid, afp4, agpat4, agpat5, agtrap, ak4, alas1, aldh9a1a.1, aldoca, amdhd2, angptl4, ank1a, ankrd1b, ano9a, aox5, ap3s2, apoa4b.3, arhgap29b, arhgef9a, asb13a.2, ascl1a, asic4b, aspa, atad5a, atf3, atf5b, atg4b, atosa, atp1a3a, atp2a2a, atp2a2b, atp5f1d, atp6v1ab, atp6v1b2a, atp8b2, avpr1ab, b3galnt2, b9d1, bach1b, bach1a, bbox1, bcl6b, bco2a, bicd2b, blf, bloc1s6, bmi1a, brf1a, BTBD2, bzw1b, c1ql3a, c1ql3b, ca4a, cacfd1, cad, camk1ga, camk2a, camkk1b, cavin4b, cax2, ccdc32, ccni2, ccs, cd36, cdc14b, cdc42se2, cdkn1ca, cdyl, cebp1, cebpd, cep20, cfap74, chrne, chst3a, ckmt2b, cldn7a, clul1, cmasa, cmbl, cox5aa, cox7a2a, cplane2, creg2, crfb15, crip1, crispld1a, crlf3, cspg5b, ctsbb, ctsl.1, ctu2, cubn, cuedc2, cyp1b1, cyp24a1, cyp26c1, cyp2aa11, cyp2aa12, cyp2aa3, cyp2ae1, cyp2k19, cyp2k20, cyp2k21, cyp4v2b, daam1b, dbnlb, dcun1d4, desi1a, dhdh.1, dhx32a, dipk1c, dis3, dmac2l, dpp3, dpysl4, dtx3, dusp22b, dvl2, e2f8, ebi3, eef1db, eef2kmt, ehbp1l1b, eif2b4, eif4e2, eif4ebp3l, elmod3 (PMID 25064622)
- elnb, elovl4b, eno3, epc2, epg5, ercc4, etfdh, ethe1, ets2, etv5b, exo5, ezh1, f13a1b, fabp1b.1, fabp4a, farsb, fastkd5, FAT1, fcf1, fkbp1ab, fkbp5, flcn, flot2b, flvcr2b, fntb, FOLR1, fosl2, fth1a, fxr2, g6pc3, g6pd, gadd45aa, gadd45ba, galns, gapdh, gata2a, gbp, gck, gclc, gclm, gdf11, gemin8, GFRA2, ggctb, ggps1, gins1, gja9b, glb1l, gls2a, gmds, gnat1, gpat3, gpc2, gpr107, gpr137c, gpr39, gpx1a, grb7, gsdmeb, gsr, gss, gsto1, gstp1.2, gstt1b, qtman, gtf2h3, gtpbp1, gtpbp2b, gtsf1, guca1d, h1-10, hebp2, hecw2a, hemk1, hexa, heyl, higd1a, hipk3a, hist2h2l, hivep1, hmgb1a, hmgcra, hps1, hpxa, hsd17b2, hspb3, hspb6, hspb9, htatip2, ical1, igfbp1a, igfbp1b, igfn1.3, inaa, itln3, itpk1a, itpr1a, jupb, kcnk15, kctd9a, keap1a, keap1b, kifc3, klf1, klf11a, klf9, klhl24b, klhl38b, knl1, krt17, l3mbtl3, lamtor2, ldah, ldlrap1a, lepr, lgals2b, lgals9l1, loxl1, lpar2b, lrrc30a, lrrc8db, lsp1a, lypd6, lyplal1, lztfl1, maff, mag, man2b2, maoa, mapk4, mat2b, mbpa, mbpb, mc5ra, mcl1a, mcl1b, mdp1, meox2a, mep1a.1, mep1a.2, mep1ba, slc75a1, mfsd11, mfsd12a, mfsd6b, mgaa, mhc1laa, mhc1zba, mif, mov10b.1 (PMID 25064622)
- mpz, ms4a17a.8, msh3, mt2, mtfr1, mthfs, mthfsd, mxra7, mybpc2a, mybpha, myl10, mylipb, naalad2, nampt1, napaa, nbn, ncana, ndufa7, nelfe, nes, nfe2l1a, nfil3-6, nfkbiab, nherf4a, ninj1, nme7, notum1b, npc1l1, npffr2a, nphp4, nprl3, npvf, nr1d1, nr1d2a, nr2e1, nrap, nrd1b, nsfb, ntsr1, nuak1a, nufip1, nupr1b, oat, oaz2b, odc1, oga, or64b4, osbpl7, osgn1, pabir2, pabpc1b, palld, pcgf5a, pck1, pcp4l1, pcyt1ab, pcyt1ba, pde6a, PDILT, pdk2a, pdk4, pdlim7, per1a, pex12, pfkfb3, pfkfb4b, pfkma, pfkmb, pgd, phf1, phf20a, phip, phka2, phkg1a, phkg1b, phlda2, phldb3, pi4k2b, pik3r3a, pip5k1bb, pir, zgc:112023, pld1b, plekhm1, plp1b, pnp4b, ppm1lb, ppm1na, ppp1r15b, ppp1r3db, prdx1, prelid3b, prkcsh, proser3, prps1b, prss16, prtga, ptger2a, pth1r, ptrh1, pvalb8, pyroxd2, rab30, rab31, rab43, rab4a, rad17, ralaa, ramp2, rap1gap2a, rasgef1ba, rbp2b, rbp3, rcan1a, rcor1, rdh12l, rereb, retreg1, rgs7bpb, rgs8, rhcgl1, rhno1, rho, rhobtb2b, rhol, riok3, rnaseh2a, rnf150b, rnf152, rnf183, robo4, rom1b, rrm2, rs1a, rspry1, rtca, rtcb, rtn2b, rtn4b, rtn4rl2a, rtn4rl2b, saga, sagb, saraf, scg2a, scg2b, scg5, sdad1, sdhda, selenom (PMID 25064622)
- sesn2, sfxn5b, shisa9a, sid4, six4a, slc12a3, slc13a2, slc16a6b, slc1a8b, slc1a9, slc22a2, slc22a7a, slc25a15b, slc25a38a, slc25a45, slc26a3.2, slc26a5, SLC27A3, slc2a11b, slc2a11l, slc2a15b, slc2a9l2, slc60a1b, slc6a18, slc6a19a.1, slc6a20, SLX1A, smyd2a, snapc5, snrnp25, sntg2, socs1a, socs2, soul5l, sox13, sox19b, spdl1, specc1lb, spon1a, sqstm1, srgn, ss18l2, st8sia2, stac3, stc1l, stk24a, stoml3a, sulf2a, sumf1, syk, synm, syt13, tcra-v54, tfr2, tifa, TLDC2, tlk2, tmeff1a, tmem108, tmem116, tmem231, tmem237b, tmem68, tmprss13a, tp53inp1, tpmt.2, traf5, trafd1, trib3, trim25l, trip6, trmt44, trpm4a, trpm6, trpv6, tsc22d3, tspan13b, tspan34a, tstd1, ttc23, tti1, ttl, ttll10, ttll11, tubb1, txlnbb, txna, txndc16, txnrd3, tyk2, ubc, ube2t, ucp1, ucp2, ugt2a4, ugt2b1, ugt5a1, ugt5a2, ulk2, vegfab, vgf, vipas39, vps41, wee1, wwc3, xgb, xirp2a, zbtb2a, zfand2a, zfand5a, zfand5b, znf217 (PMID 25064622)
- fabp10a (PMID 25663337)

The compound results in increased expression of mRNA:
- apoa4b.1, cebpa, fabp2, fabp4a, pparab, pparg (PMID 32283355)
- aifm4 (PMID 25064622)

Effects on cell and tissue processes:
- the compound affects fatty acid metabolic process, in Liver (PMID 32283355)
- [the compound affects fatty acid metabolic process] which results in increased abundance of Linoleic Acid, in Liver (PMID 32283355)
- [the compound affects fatty acid metabolic process] which results in increased abundance of Oleic Acid, in Liver (PMID 32283355)
- [the compound affects fatty acid metabolic process] which results in increased abundance of stearic acid, in Liver (PMID 32283355)
- the compound affects linoleic acid metabolic process, in Liver (PMID 32283355)
- [the compound affects linoleic acid metabolic process] which results in increased abundance of Linoleic Acid, in Liver (PMID 32283355)
- the compound affects L-phenylalanine metabolic process, in Liver (PMID 32283355)
- [the compound affects L-phenylalanine metabolic process] which results in increased abundance of Phenylalanine, in Liver (PMID 32283355)
- the compound affects methionine metabolic process, in Liver (PMID 32283355)
- the compound affects S-adenosylmethionine metabolic process, in Liver (PMID 32283355)
- [the compound affects S-adenosylmethionine metabolic process] which results in increased abundance of S-Adenosylmethionine, in Liver (PMID 32283355)
- the compound affects serine family amino acid metabolic process, in Liver (PMID 32283355)
- [the compound affects serine family amino acid metabolic process] which results in increased abundance of Serine, in Liver (PMID 32283355)
- the compound affects triglyceride metabolic process, in Liver (PMID 32283355)
- [the compound affects triglyceride metabolic process] which results in increased abundance of Triglycerides, in Liver (PMID 32283355)
- the compound affects tyrosine metabolic process, in Liver (PMID 32283355)

Compound: Tetracycline (MeSH D013752)
